Relations of Homo sapiens LILRA5 in Comparative Toxicogenomics Database, through Pathway Commons
Pathway Commons computed the links between genes from records about chemicals. Many just mean that two genes share a chemical or a treatment in the cited papers.

LILRA5 is affected by Aflatoxin B2 alpha [PMID 30157460]; CGP 52608 [PMID 28238834]; N,N,N',N'-tetrakis(2-pyridylmethyl)ethylenediamine [PMID 19013360]; all-trans-retinoic acid [PMID 33167477]; benzo[a]pyrene [PMID 27901495]; benzo[e]pyrene [PMID 30157460]; carbamazepine [PMID 25979313]; cisplatin [PMID 27392435]; cyclosporin A [PMID 22147139]; disodium selenite [PMID 18175754]; fipronil [PMID 27091632]; methapyrilene [PMID 30157460]; protein kinase inhibitor [PMID 28003376]; zinc sulfate [PMID 19013360].
LILRA5 is in a complex with RORA.